Pathway figure: Morphine-3-Glucuronide, Physiology and Behavior
Paper: Morphine-3-Glucuronide, Physiology and Behavior. Florian Gabel, et al. Front Mol Neurosci. 2022;15:882443. PMC9134088, F2
Automatic matches of the figure's words to Mus musculus gene names (unchecked): ac, Tlr4, Iba1

Caption: M3G known and possible intracellular pathways resulting in hyperalgesia. M3G administration causes hyperalgesia in rodents. (1) M3G has low affinity for MOR and has been shown to induce a weak MOR Gi-dependent signaling, although it does not seem to stimulate β-arrestin recruitment. (2) In a MOR– /– mouse strain, M3G hyperalgesia is abolished. (3) M3G can bind MD-2 and has been shown to induce the activation of the MAPK, NF-κB and AKT pathways in TLR4 signaling studies. (4) M3G has been described to cause the release of proinflammatory cytokines known to be powerful modulators of nociception counteracting morphine-induced antinociception. (5) M3G-induced hyperalgesia is also abolished in a TLR4– /– mouse strain. (6) Interestingly, both MOR and TLR4 signaling involves the MAPK pathway. This pathway is involved in morphine-induced hyperalgesia as well as in proinflammatory cytokine release following TLR4 activation. Antagonism of the MAPK pathway components results in inhibition of M3G-induced hyperalgesia. MOR-TLR4 crosstalk might thus be involved in M3G-induced hyperalgesia. (7) An interesting alternative assumption suggests the existence of a yet unknown receptor that could mediated M3G effects.
